Organism: Mus musculus

Receptors in cell-cell communication lists:
1. Ncam1 (Neural cell adhesion molecule 1): listed by Baccin 2020; most lists have ligand and receptor the other way round; membrane ligand; curators' verdict: correct; PMID 21710437

Ligand: Fgfr2
Protein name: Fibroblast growth factor receptor 2